Kinetic measurements of one enzymatic reaction
Also curated for: Saccharomyces cerevisiae EC 2.1.1.145 trans-aconitate 3-methyltransferase (PMID 11695919).

Reaction: S-Adenosyl-L-methionine + Oxaloacetate <-> Unknown + S-Adenosyl-L-homocysteine (SABIO-RK)
MetaNetX Reaction: MNXR172916